NDUFC1 (NADH dehydrogenase (ubiquinone) 1, subcomplex unknown, 1, 6kDa)
Signalling relations curated in SPIKE. Organism: Homo sapiens.

- Member of: HP subcomplex (complex)